Ofirnoflast (USAN/INN)
KEGG drug D13076

## Properties
Formula: C23H19F4N7O2
Exact mass: 501.1536
Mol weight: 501.44

## Efficacy
Anti-inflammatory, Serine/threonine kinase inhibitor

## Targets
NEK7

## Pathways of the targets
NOD-like receptor signaling pathway (hsa04621)

## Classification
Target-based classification of drugs > Protein kinases > Serine/threonine kinases > Other > NEK7

## Comment
Treatment of inflammatory conditions

## Cross-references
CAS: 2731294-23-6
PubChem: 507530391
